L-Lyxose (cpd01067) in ModelSEED biochemistry

formula C5H10O5, charge 0, mass 150.0; SMILES OC1OC[C@H](O)[C@@H](O)[C@H]1O; InChIKey SRBFZHDQGSBBOR-AEQNFAKKSA-N

Synonyms: CPD-15867; L-lyxopyranose

KEGG C01508; MetaCyc CPD-15867; BiGG lyx__L

Formed in:
- L-Lyxulose <=> L-Lyxose (rxn01394, EC 5.3.1.-)
- H+ [outside] + L-Lyxose [outside] <=> H+ [inside] + L-Lyxose [inside] (rxn05692)
- L-Lyxose [inside] <=> L-Lyxose [outside] (rxn08859)
Consumed in:
- L-Lyxose <=> aldehydo-L-lyxose (rxn44465)